MNXR153715: gluconate 2-dehydrogenase (acceptor)

Reaction: FADH2 [side 1] + 2 H(+) [side 2] + 2-dehydro-D-gluconate [side 2] = FAD [side 1] + D-gluconate [side 2]
Mass and charge balanced. Transport between compartments.
EC numbers: 1.1.99.3 (gluconate 2-dehydrogenase (acceptor))

The same reaction in each source database:
- BiGG GADktpp: Flavin adenine dinucleotide reduced [cytosol] + 2-Dehydro-D-gluconate [periplasm] = Flavin adenine dinucleotide oxidized [cytosol] + D-Gluconate [periplasm]
